Pathway: 7,8-dihydroneopterin triphosphate biosynthesis
Organism: Pelobacter propionicus (strain DSM 2379 / NBRC 103807 / OttBd1)

Class: Cofactor biosynthesis

Sub-pathway: 7,8-dihydroneopterin triphosphate from GTP
Step 1 of 1: GTP cyclohydrolase FolE2, gene folE2 (Ppro_3275), UniProt A1AU47, EC 3.5.4.16
  GTP + H2O = 7,8-dihydroneopterin 3'-triphosphate + formate + H(+) [RHEA:17473]
  Function: Converts GTP to 7,8-dihydroneopterin triphosphate.
  Evidence for the pathway: by sequence model
